The Synthetic Isophthalamide Anion Transporter (IPA-AT) Family (TC 2.B.78)

Transporter Classification Database family. Class 2: Electrochemical Potential-driven Transporters; subclass 2.B: Nonribosomally synthesized porters.

The Synthetic Isophthalamide Anion Transporter (SIAT) Family Several derivatives of Isophthalamide have been synthetically developed as anion carriers. They can function as antiporters of anions such as F-/Cl-, OH-/Cl- and F-/NO3- antiporters as well as anion uniporters. Several papers have been published describing the properties of these derivatives with respect to transport. For references see: (1) Cataldo et al. 2023 and (2) Davis et al. 2020. Structures of some of these compounds (1 - 6) are shown below.